Myeloid differentiation enabled by terc Drer
GO-CAM causal activity model. Organism: Danio rerio.

Activities:
1. activity of nc.terc [PMID 34353901]
   is causally upstream of or within myeloid cell differentiation [PMID 34353901]

Gene products: nc.terc